Kinetic measurements of one enzymatic reaction
Aeromonas hydrophila: beta-lactamase (EC 3.5.2.6).
  - forward direction; rate law Michaelis-Menten; recombinant; pH 6.5, 30 °C; kcat/Km(Piperacillin) 7800 M^-1 s^-1, Km(Piperacillin) 5.5e-05 ± 2e-06 M, kcat 0.43 s^-1
Bacillus cereus: beta-lactamase (EC 3.5.2.6).
  - forward direction; rate law Michaelis-Menten; recombinant; pH 6.5, 30 °C; Km(Piperacillin) 0.00045 ± 1e-05 M, kcat 75 s^-1, kcat/Km(Piperacillin) 1.7e+05 M^-1 s^-1
Bacteroides fragilis: beta-lactamase (EC 3.5.2.6), ccrA (P25910). Source: Biochemical characterization of the metallo-beta-lactamase CcrA from Bacteroides fragilis TAL3636 (PMID 1510410).
  - forward direction; rate law Michaelis-Menten; recombinant; pH 7.2, 25 °C; Km(Piperacillin) 0.00011 M, kcat 300 s^-1
Bacteroides fragilis: beta-lactamase (EC 3.5.2.6), ccrA (P25910). Source: High-yield expression, purification, and characterization of active, soluble Bacteroides fragilis metallo-beta-lactamase, CcrA (PMID 9126607).
  - forward direction; rate law Michaelis-Menten; recombinant; pH 7, 25 °C; kcat 100 s^-1, Km(Piperacillin) 0.00013 M, concentration(unknown compound) 1.2e-09 M
Burkholderia pseudomallei: beta-lactamase (EC 3.5.2.6), oxa-57 (Q6ZZZ2). Source: Functional characterization of OXA-57, a class D beta-lactamase from Burkholderia pseudomallei (PMID 15793160).
  - forward direction; recombinant; kcat/Km(Piperacillin) 9.9e+04 M^-1 s^-1, Km(Piperacillin) 2.13e-05 ± 3.8e-06 M, kcat 2.11 ± 0.4 s^-1
  - forward direction
Escherichia coli: beta-lactamase (EC 3.5.2.6).
  - forward direction; recombinant; kcat 152 ± 10 s^-1, Km(Piperacillin) 6.4e-05 ± 4e-06 M, kcat/Km(Piperacillin) 2e+06 M^-1 s^-1
  - forward direction; recombinant; kcat/Km(Piperacillin) 6e+06 M^-1 s^-1, Km(Piperacillin) 1.8e-05 ± 2e-06 M, kcat 107 ± 8 s^-1
  - forward direction; recombinant; Km(Piperacillin) 1.5e-05 ± 2e-06 M, kcat 83 ± 11 s^-1, kcat/Km(Piperacillin) 6e+06 M^-1 s^-1
  - forward direction; recombinant; kcat/Km(Piperacillin) 2.3e+07 M^-1 s^-1, Km(Piperacillin) 5.5e-05 ± 6e-06 M, kcat 1250 ± 70 s^-1
  - forward direction; pH 7, 37 °C; kcat/Km(Piperacillin) 3.18e+07 M^-1 s^-1, kcat 1275 ± 127 s^-1, Km(Piperacillin) 4e-05 ± 6e-06 M
  - forward direction; pH 7, 37 °C; kcat 72 ± 14 s^-1, kcat/Km(Piperacillin) 6e+06 M^-1 s^-1, Km(Piperacillin) 1.2e-05 ± 1.8e-06 M
  - forward direction; recombinant; kcat 314 ± 32 s^-1, Km(Piperacillin) 8.9e-05 ± 9e-06 M, kcat/Km(Piperacillin) 3.5e+06 M^-1 s^-1
  - forward direction; recombinant; Km(Piperacillin) 5.5e-05 ± 6e-06 M, kcat 1250 ± 70 s^-1, kcat/Km(Piperacillin) 2.3e+07 M^-1 s^-1
  - forward direction; recombinant; kcat 89 ± 8 s^-1, Km(Piperacillin) 1.5e-05 ± 1e-06 M, kcat/Km(Piperacillin) 6e+06 M^-1 s^-1
  - forward direction; recombinant; kcat/Km(Piperacillin) 1.31e+07 M^-1 s^-1, Km(Piperacillin) 0.000253 ± 2.1e-05 M, kcat 3320 ± 350 s^-1
  - forward direction; rate law Michaelis-Menten; recombinant; pH 7, 22 °C; Km(Piperacillin) 7e-05 ± 1e-05 M, kcat/Km(Piperacillin) 1.1e+07 ± 2e+06 M^-1 s^-1, concentration(Piperacillin) 2e-05 to 0.0001 M, kcat 770 ± 100 s^-1
Escherichia coli: beta-lactamase (EC 3.5.2.6), bla (P62593). Source: Effects on substrate profile by mutational substitutions at positions 164 and 179 of the class A TEM(pUC19) beta-lactamase from Escherichia coli (PMID 10438473).
  - forward direction
  values for mutant TEMpUC19 D179G, pH 7.0, 22.0 °C: Km(Piperacillin) 3.1e-05 M, kcat(Piperacillin) 0.43 s^-1, kcat/Km(Piperacillin) 1.4e+04 M^-1 s^-1
  values for mutant TEMpUC19 D179N, pH 7.0, 22.0 °C: Km(Piperacillin) 5.5e-05 M, kcat(Piperacillin) 0.74 s^-1, kcat/Km(Piperacillin) 1.3e+04 M^-1 s^-1
  values for mutant TEMpUC19 R164S, pH 7.0, 22.0 °C: Km(Piperacillin) 2.2e-05 M, kcat(Piperacillin) 11 s^-1, kcat/Km(Piperacillin) 5e+05 M^-1 s^-1
  values for mutant TEMpUC19 R164N, pH 7.0, 22.0 °C: Km(Piperacillin) 4.7e-05 M, kcat(Piperacillin) 109 s^-1, kcat/Km(Piperacillin) 2.4e+06 M^-1 s^-1
  values for wildtype TEMpUC19, pH 7.0, 22.0 °C: Km(Piperacillin) 7e-05 M, kcat(Piperacillin) 770 s^-1, kcat/Km(Piperacillin) 1.1e+07 M^-1 s^-1
Escherichia coli: beta-lactamase (EC 3.5.2.6), bla (Q47066). Source: Crystal structure of extended-spectrum beta-lactamase Toho-1: insights into the molecular mechanism for catalytic reaction and substrate specificity expansion (PMID 12962487).
  - forward direction; recombinant; pH 7, 30 °C; kcat 13 s^-1, Km(Piperacillin) 8e-06 M, kcat/Km(Piperacillin) 1.7e+06 M^-1 s^-1
Escherichia coli: beta-lactamase (EC 3.5.2.6), blaCTX-M-14 (Q9L5C7). Source: Biochemical characterisation of the CTX-M-14 beta-lactamase (PMID 17207608).
  - forward direction; rate law Michaelis-Menten; recombinant; pH 7, 30 °C; kcat/Km(Piperacillin) 2e+06 ± 1.4e+05 M^-1 s^-1, kcat 39 ± 3 s^-1, Km(Piperacillin) 2e-05 ± 6e-07 M
Klebsiella oxytoca: beta-lactamase (EC 3.5.2.6).
  - forward direction; pH 7, 37 °C; Km(Piperacillin) 0.00012 ± 3.6e-05 M, kcat 360 ± 36 s^-1, kcat/Km(Piperacillin) 3e+06 M^-1 s^-1
Moraxella catarrhalis: beta-lactamase (EC 3.5.2.6), bla (Q49095). Source: Characterization of cell-bound papain-soluble beta-lactamases in BRO-1 and BRO-2 producing strains of Moraxella (Branhamella) catarrhalis and Moraxella nonliquefaciens (PMID 1396750).
  - forward direction; rate law Michaelis-Menten; pH 7, 30 °C; Km(Piperacillin) 5.8e-06 M, kcat 51 s^-1, concentration(Piperacillin) 2.9e-06 to 2.9e-05 M, kcat/Km(Substituted beta-amino acid) 8.7e+06 M^-1 s^-1
Moraxella catarrhalis: beta-lactamase (EC 3.5.2.6), bla (Q59514). Source: Characterization of cell-bound papain-soluble beta-lactamases in BRO-1 and BRO-2 producing strains of Moraxella (Branhamella) catarrhalis and Moraxella nonliquefaciens (PMID 1396750).
  - forward direction; rate law Michaelis-Menten; pH 7, 30 °C; concentration(Piperacillin) 3.15e-06 to 3.15e-05 M, kcat/Km(Substituted beta-amino acid) 7.4e+06 M^-1 s^-1, Km(Piperacillin) 6.3e-06 M, kcat 47 s^-1
Morganella morganii: beta-lactamase (EC 3.5.2.6).
  - forward direction; rate law Michaelis-Menten; recombinant; pH 7, 30 °C; kcat/Km(Piperacillin) 9e+06 ± 4e+05 M^-1 s^-1, kcat 1.5 ± 0.08 s^-1, Km(Piperacillin) 1.7e-07 ± 5e-09 M
Mycobacterium tuberculosis: beta-lactamase (EC 3.5.2.6), blaC (P9WKD3). Source: Irreversible inhibition of the Mycobacterium tuberculosis beta-lactamase by clavulanate (PMID 17915954).
  - forward direction; rate law Michaelis-Menten; recombinant; concentration(unknown compound) 1.7e-09 to 3e-07 M, Km(Piperacillin) 5.9e-05 ± 5e-06 M, kcat 11.5 ± 0.8333 s^-1, kcat/Km(Piperacillin) 2e+05 ± 1.667e+04 M^-1 s^-1
Nocardia asteroides: beta-lactamase (EC 3.5.2.6), bla (Q9EZQ7). Source: Molecular and biochemical analysis of AST-1, a class A beta-lactamase from Nocardia asteroides sensu stricto (PMID 11181374).
  - forward direction; recombinant; pH 7, 37 °C; Km(Piperacillin) 0.00033 ± 2.7e-05 M
Nocardia farcinica: beta-lactamase (EC 3.5.2.6), bla (Q5YXD6). Source: Biochemical-genetic analysis and distribution of FAR-1, a class A beta-lactamase from Nocardia farcinica (PMID 10390216).
  - forward direction; recombinant; pH 7, 30 °C; kcat/Km(Piperacillin) 9.2e-06 M s^-1, Km(Piperacillin) 4.5e-05 M, kcat 412 s^-1
Proteus mirabilis: beta-lactamase (EC 3.5.2.6).
  - forward direction; pH 7, 37 °C; kcat/Km(Piperacillin) 8.9e+05 M^-1 s^-1, Km(Piperacillin) 5.6e-05 ± 8.4e-06 M, kcat 55 ± 5.5 s^-1
Proteus mirabilis: beta-lactamase (EC 3.5.2.6), Q9F0F5. Source: Characterization of a new extended-spectrum beta-lactamase (TEM-87) isolated in Proteus mirabilis during an Italian survey (PMID 11850290).
  - forward direction; rate law Michaelis-Menten; recombinant; pH 7, 30 °C; kcat/Km(Piperacillin) 5e+06 M^-1 s^-1, Km(Piperacillin) 1.4e-05 M, kcat 70 s^-1
Providencia stuartii: beta-lactamase (EC 3.5.2.6), bla TEM-60 (O68473). Source: Ceftazidime and aztreonam resistance in Providencia stuartii: characterization of a natural TEM-derived extended-spectrum beta-lactamase, TEM-60 (PMID 9624494).
  - forward direction; rate law Michaelis-Menten; recombinant; kcat 8.8 s^-1, Km(Piperacillin) 1e-05 M, kcat/Km(Piperacillin) 8.8e+05 M^-1 s^-1
Pseudomonas aeruginosa: beta-lactamase (EC 3.5.2.6), blaVIM-13 (Q2HY42). Source: Characterization of the new metallo-beta-lactamase VIM-13 and its integron-borne gene from a Pseudomonas aeruginosa clinical isolate in Spain (PMID 18644957).
  - forward direction; cofactor Zn2+; rate law Michaelis-Menten; recombinant; pH 7.5, 25 °C; concentration(Zn2+) 5e-05 M, kcat 362 ± 15 s^-1, Km(Piperacillin) 0.000729 ± 9.6e-05 M, kcat/Km(Piperacillin) 4.9e+05 M^-1 s^-1
Pseudomonas aeruginosa: beta-lactamase (EC 3.5.2.6), bla(BEL1) (Q3SAW3). Source: BEL-1, a novel clavulanic acid-inhibited extended-spectrum beta-lactamase, and the class 1 integron In120 in Pseudomonas aeruginosa (PMID 16127048).
  - forward direction; recombinant; pH 7, 30 °C; kcat 2 s^-1, Km(Piperacillin) 1.5e-05 M, kcat/Km(Piperacillin) 1.3e+05 M^-1 s^-1
Pseudomonas aeruginosa: beta-lactamase (EC 3.5.2.6), blaVIM (Q9XAY4). Source: Characterization of the new metallo-beta-lactamase VIM-13 and its integron-borne gene from a Pseudomonas aeruginosa clinical isolate in Spain (PMID 18644957).
  - forward direction; cofactor Zn2+; rate law Michaelis-Menten; recombinant; pH 7.5, 25 °C; kcat/Km(Piperacillin) 2.7e+05 M^-1 s^-1, kcat 374 ± 107 s^-1, Km(Piperacillin) 0.001377 ± 0.00034 M, concentration(Zn2+) 5e-05 M
Pseudomonas putida: beta-lactamase (EC 3.5.2.6), blaVIM-6 (Q8GCU7). Source: Characterisation of the metallo-beta-lactamase VIM-6 and its genetic support (PMID 18757180).
  - forward direction; rate law Michaelis-Menten; recombinant; 30 °C; kcat 328 s^-1, Km(Piperacillin) 1.3e-05 M, kcat/Km(Piperacillin) 3.3e+07 M^-1 s^-1
Serratia fonticola: beta-lactamase (EC 3.5.2.6), P80545. Source: Characterization and amino acid sequence analysis of a new oxyimino cephalosporin-hydrolyzing class A beta-lactamase from Serratia fonticola CUV (PMID 9300809).
  - forward direction; rate law Michaelis-Menten; recombinant; pH 7, 37 °C; Km(Piperacillin) 2.3e-05 M, kcat 255 s^-1, kcat/Km(Piperacillin) 1.1e+07 M^-1 s^-1
Shewanella algae: beta-lactamase (EC 3.5.2.6), blaOXA-55 (Q6VCW0). Source: Genetic and biochemical characterization of a chromosome-encoded carbapenem-hydrolyzing ambler class D beta-lactamase from Shewanella algae (PMID 15105119).
  - forward direction; recombinant; pH 7, 30 °C; kcat 3 s^-1, kcat/Km(Piperacillin) 3e+04 M^-1 s^-1, Km(Piperacillin) 0.00011 M
Shewanella livingstonensis: beta-lactamase (EC 3.5.2.6), bla (Q53BU1). Source: Genetic and biochemical characterization of the chromosome-encoded class B beta-lactamases from Shewanella livingstonensis (SLB-1) and Shewanella frigidimarina (SFB-1) (PMID 15772146).
  - forward direction; rate law Michaelis-Menten; recombinant; pH 7, 30 °C; Km(Piperacillin) 0.00017 M
Stenotrophomonas maltophilia: beta-lactamase (EC 3.5.2.6).
  - forward direction; rate law Michaelis-Menten; pH 6.5, 30 °C; kcat/Km(Piperacillin) 7e+06 M^-1 s^-1, kcat 140 s^-1, Km(Piperacillin) 2e-05 ± 1e-06 M
  - forward direction; rate law Michaelis-Menten; recombinant; pH 7, 25 °C; concentration(Piperacillin) 2e-05 to 0.002 M, kcat/Km(Piperacillin) 2.1e+06 M^-1 s^-1, kcat 420 ± 20 s^-1, Km(Piperacillin) 0.0002 ± 2e-05 M
  - forward direction; rate law Michaelis-Menten; recombinant; pH 7, 25 °C; Km(Piperacillin) 3.8e-05 ± 3e-06 M, concentration(Piperacillin) 3.8e-06 to 0.00038 M, kcat 440 ± 10 s^-1

Reaction: H2O + Piperacillin <-> Substituted beta-amino acid (SABIO-RK)